The interplay between Tax and the DDR pathway dictates cell fate
How the DNA damage response determines the fate of HTLV-1 Tax-expressing cells. Mathieu Boxus, et al. Retrovirology. 2012;9:2-2. PMC3283471, F1

The interplay between Tax and the DDR pathway dictates cell fate. In the early steps of HTLV-1 infection, Tax expression fuels unrestrained cells proliferation leading to DNA damage and engagement of the DDR pathway. Severity of genomic lesions determines the outcome of DDR activation: a transient cell cycle arrest allowing DNA repair and cell survival. If the damage cannot be repaired, cells undergo senescence or apoptosis. An intact DDR barrier would thus protect against malignancy. Checkpoint adaptation permits DNA damaged cells to proliferate, accumulate and fix mutations that can have detrimental, neutral, or positive effects on cell growth. Acquisition of growth-promoting mutations is the seed for ATL development, particularly when mutations abrogate the dependence on continued Tax-expression for growth. In this case, cells would indeed evade both DDR and immune response control.
